Spontaneous Reaction Silencing in Metabolic Optimization
Spontaneous Reaction Silencing in Metabolic Optimization. Takashi Nishikawa, et al. PLoS Comput Biol. 2008 Dec;4(12):e1000236. PMC2582435, F3

(A) P1, P2, and P3 are alternative pathways for glucose transport and utilization. The most efficient pathway, P1, is active under maximum growth in glucose minimal medium. P2 and P3 are inactive, but if P1 is knocked out, P2 becomes active, and if both P1 and P2 are knocked out, P3 becomes active. In both knockout scenarios, the growth is predicted to be suboptimal. (B) Isocitrate lyase reaction in the pathway bypassing the tricarboxylic acid (TCA) cycle is predicted to be inactive under maximum growth due to its irreversibility. If it were to operate in the opposite direction, it would serve as a transverse pathway which redirects metabolic flow to growth-limiting reactions, increasing the maximum biomass production rate slightly. In both panels, single and double arrows are used to indicate irreversible and reversible reactions, respectively, and colors indicate the behavior of the reactions under maximum growth: active (red), inactive due to the irreversibility (green), and inactive due to cascading (yellow).
